EC 3.5.4.12: dCMP deaminase (BRENDA) (part 1 of 3)
Reaction: dCMP + H2O = dUMP + NH3
Class: Hydrolases > Acting on carbon-nitrogen bonds, other than peptide bonds > In cyclic amidines
Synonyms: 2-deoxycytidylate deaminase, 5-mdCMP deaminase, 5-methyldeoxycytidine monophosphate deaminase, DCD, DCD1, dCDA, dCMP deaminase, dCMP-aminohydrolase, dCMP-dCTP deaminase, dCMPase, dCMPD, deaminase, deoxycytidylate, deoxy-CMP-deaminase, deoxycytidine deaminase, deoxycytidine monophosphate deaminase, deoxycytidine nucleotide deaminase, deoxycytidine-5'-monophosphate aminohydrolase, deoxycytidine-5'-monophosphate deaminase, deoxycytidine-5'-phosphate deaminase, deoxycytidylate aminohydrolase, deoxycytidylate deaminase, ST2 protein, STRIPE2, T2-dCMP deaminase, T2-deoxycytidylate deaminase, T2-phage deoxycytidylate deaminase, T4-dCMP deaminase, T4-deaminase, T4-phage deoxycytidylate deaminase
BRENDA pathways: pyrimidine metabolism
KEGG pathways: Pyrimidine metabolism
MetaCyc pathways: pyrimidine deoxyribonucleosides degradation; pyrimidine deoxyribonucleosides salvage; pyrimidine deoxyribonucleotides biosynthesis from CTP

Neale, G.A.M.; Mitchell, A.; Finch, L.R. Enzymes of pyrimidine deoxyribonucleotide metabolism in Mycoplasma mycoides subsp. mycoides (1983), J. Bacteriol., 156, 1001-1005.
Organisms: Mycoplasma mycoides
Protein: subsp. mycoides
Reaction and mechanism: dCMP + H2O = dUMP + NH3 (regulation, allosteric end-product regulation); dCMP + H2O = dUMP + NH3 (highly regulated allosteric enzyme)
Natural substrates and products: dCMP + H2O -> dUMP + NH3 (enzyme of pyrimidine deoxyribonucleotide metabolism, important for the synthesis of thymidine nucleotides from thymine. Enzyme could provide the major means of dUMP formation)
Substrates and products: dCMP + H2O -> dUMP + NH3
Activators (+): dCTP (activation, absolute requirement for dCTP)
Inhibitors (-): dTTP (allosteric inhibitor)
KM: preliminary kinetic studies and kinetic data; 0.046 mM for dCMP
pH optimum: 7.8 (assay at)
Temperature optimum: 37 °C (assay at)
Stability: highly stable enzyme

Maley, F.; Belfort, M.; Maley, G. Probing the infra-structure of thymidylate synthase and deoxycytidylate deaminase (1984), Adv. Enzyme Regul., 22, 413-430.
Organisms: Escherichia phage T2, Gallus gallus
Protein: T2-phage infected Escherichia coli [Escherichia phage T2]
Reaction and mechanism: dCMP + H2O = dUMP + NH3 (mechanism) [Escherichia phage T2]; dCMP + H2O = dUMP + NH3 (regulation, allosteric end-product regulation) [Gallus gallus, Escherichia phage T2]
Natural substrates and products: dCMP + H2O -> dUMP + NH3 (enzyme involved in formation of dTMP) [Gallus gallus, Escherichia phage T2]; dCMP + H2O -> dUMP + NH3 (enzyme within pyrimidine deoxynucleotide pathway) [Gallus gallus, Escherichia phage T2]; dCMP + H2O -> dUMP + NH3 (enzyme plays an important if not rate controlling step in cell division) [Gallus gallus, Escherichia phage T2]; dCMP + H2O -> dUMP + NH3 (regulating dTMP for DNA synthesis) [Gallus gallus, Escherichia phage T2]
Substrates and products: dCMP + H2O -> dUMP + NH3 [Gallus gallus, Escherichia phage T2]
Activators (+): 5-hydroxymethyl-dCTP (natural positive allosteric effector, enzyme is much more effectively regulated by its natural effector, 5-hydroxymethyl-dCTP, than by dCTP, binding of 5-hydroxymethyl-dCTP is much more pH dependent than dCTP) [Escherichia phage T2]; dCTP (positive allosteric effector) [Gallus gallus, Escherichia phage T2]
Source tissue: embryo [Gallus gallus]
Subunits: hexamer (6 identical subunits) [Gallus gallus, Escherichia phage T2]
Purification: T2-phage infected Escherichia coli [Escherichia phage T2]
Names used: T2-dCMP deaminase (T2-phage infected) [Escherichia phage T2]; T2-deoxycytidylate deaminase (T2-phage infected) [Escherichia phage T2]; T2-phage deoxycytidylate deaminase (T2-phage infected) [Escherichia phage T2]

Nucci, R.; Raia, C.A.; Vaccaro, C.; Sepe, S.; Scarano, E.; Rossi, M. Freezing of dCMP aminohydrolase in the activated conformation by glutaraldehyde (1978), J. Mol. Biol., 124, 133-145.
Organisms: Equus asinus
Protein: donkey; three conformational isomers of dCMPase, the conformation of the enzyme with no ligands, the activated form, R form: dCTP-Mg complex and the inhibited form, T form: dTTP-Mg complex
Reaction and mechanism: dCMP + H2O = dUMP + NH3 (regulation, allosteric end-product regulation); dCMP + H2O = dUMP + NH3 (highly regulated allosteric enzyme)
Natural substrates and products: dCMP + H2O -> dUMP + NH3
Substrates and products: 5-methyl-dCMP + H2O -> 5-methyl-dUMP + NH3; ara-CMP + H2O -> ara-UMP + NH3 (deaminated only in the presence of dCTP, strongly activated by dCTP); ara-CMP + H2O -> ara-UMP + NH3 (arabinosyl-CMP); CMP + H2O -> UMP + NH3 (deaminated only in the presence of dCTP, strongly activated by dCTP); substrate specificity
Metals and ions: Mg2+ (required for activation by dCTP and for inhibition by dTTP)
Activators (+): dAMP (competitive inhibitor, activates enzyme at low substrate concentration mimicing the cooperative effect of the substrate, dAMP activates dCMPase 4fold at low substrate concentration, no activating effect on the modified enzyme, glutaraldehyde-dCMPase); dCTP (allosteric activator); dCTP (activate form: dCTP-enzyme); dCTP (glutaraldehyde fixes dCMPase in the activated conformation induced by dCTP); dCTP (dCMPase is activated 15.3fold, glutaraldehyde-dCMPase only 1.8fold)
Inhibitors (-): dAMP (competitive inhibitor, activates enzyme at low substrate concentration mimicing the cooperative effect of the substrate); dTTP (0.01 mM: 100% inhibition. In the presence of glutaraldehyde enzyme is less sensitive to inhibitory effect of dTTP; allosteric inhibitor; inhibited form: dTTP-enzyme; kinetics of inhibition); Glutaraldehyde (25% glutaraldehyde: rapid inhibition; dCTP protects enzyme to a certain extent. Glutaraldehyde fixes dCMPase in the activated conformation induced by dCTP)
KM: kinetic experiments; Km-value of modified enzyme, glutaraldehyde-dCMPase, is lower than that of native enzyme; kinetic data, kinetics typical of activated enzyme
Specific activity: 720 µmol/min/mg
Source tissue: spleen
Subunits: hexamer (6 identical subunits); hexamer (6 * 20000, SDS-PAGE)
Molecular weight: 20000 Da (6 * 20000, SDS-PAGE); 120000 Da (PAGE)
pH optimum: 7.5 (assay at)
Temperature optimum: 37 °C (assay at)

Ellims, P.H.; Kao, A.Y.; Chabner, B.A. Deoxycytidylate deaminase. Purification and some properties of the enzyme isolated from human spleen (1981), J. Biol. Chem., 256, 6335-6340.
Organisms: Homo sapiens
Protein: human
Reaction and mechanism: dCMP + H2O = dUMP + NH3 (regulation, allosteric end-product regulation); dCMP + H2O = dUMP + NH3 (highly regulated allosteric enzyme)
Natural substrates and products: dCMP + H2O => dUMP + NH3 (important role in regulation of intracellular TTP levels); dCMP + H2O => dUMP + NH3 (enzyme is major source of mammalian cell dUMP pool and regulates the synthesis of TMP)
Substrates and products: ara-CMP + H2O -> ara-UMP + NH3 (arabinosyl-CMP); ara-CMP + H2O -> ara-UMP + NH3 (1-beta-D-arabinofuranosyl-CMP); ara-CMP + H2O -> ara-UMP + NH3 (effective substrate in presence of dCTP); CMP + H2O -> UMP + NH3 (poor substrate); dCMP + H2O => dUMP + NH3 (high degree of specificity of dCMP); substrate specificity
Metals and ions: Ca2+ (activation of enzyme by dCTP or inhibition by TTP has absolute requirement for the presence of a divalent cation. Mg2+, Ca2+ and Mn2+ are equally effective cations for enzyme activation by dCTP, Mn2+ and Ca2+ are more effective than Mg2+ in enzyme inhibition by TTP); Mg2+ (activation of enzyme by dCTP or inhibition by TTP has absolute requirement for the presence of a divalent cation. Mg2+, Ca2+ and Mn2+ are equally effective cations for enzyme activation by dCTP, Mn2+ and Ca2+ are more effective than Mg2+ in enzyme inhibition by TTP); Mn2+ (activation of enzyme by dCTP or inhibition by TTP has absolute requirement for the presence of a divalent cation. Mg2+, Ca2+ and Mn2+ are equally effective cations for enzyme activation by dCTP, Mn2+ and Ca2+ are more effective than Mg2+ in enzyme inhibition by TTP); metal ions not required
Activators (+): 1-beta-D-arabinofuranosylcytosine 5'-triphosphate (low activation, allosteric activator); CDP (low activation, allosteric activator); CTP (low activation, allosteric activator); dAMP (0.025 mM: low activation); dCDP (low activation, allosteric activator); dCTP (allosteric activator); dCTP (less than 0.001 mM: very high activation); dCTP (activation by dCTP has absolute requirement for the presence of a divalent cation, Mg2+, Ca2+ and Mn2+ are equally effective cations for enzyme activation by dCTP); TTP (activating enzyme up to 1.7fold at concentration of 0.00025 mM, but inhibiting at higher concentration, 0.015 mM: 85% inhibition)
Inhibitors (-): ADP (slight inhibition); AMP (slight inhibition, competitive inhibitor, mechanism of inhibition); Co2+ (1 mM: 75% inhibition); Cu2+ (1 mM: 98% inhibition); dGDP (slight inhibition); dGMP (effective competitive inhibitor, mechanism of inhibition); dUMP (poor competitive inhibitor, mechanism of inhibition); dUTP (slight inhibition); EDTA (no inhibition by EDTA); GMP (slight inhibition); no inhibition by EDTA; TDP (slight inhibition, competitive inhibitor, mechanism of inhibition); TMP (poor competitive inhibitor, mechanism of inhibition); TTP (activating enzyme up to 1.7fold at concentration of 0.00025 mM, but inhibiting at higher concentration, 0.015 mM: 85% inhibition; inhibition by TTP has absolute requirement for the presence of a divalent cation, Mn2+ and Ca2+ are more effective than Mg2+ in the inhibition of enzyme activity by TTP; TTP inhibition partially reversed by dCTP); UTP (slight inhibition); Zn2+ (1 mM: 94% inhibition)
KM: kinetic behavior and data
Specific activity: 10 µmol/min/mg
Source tissue: spleen
Subunits: dimer (2 * 53000, SDS-PAGE)
Molecular weight: 53000 Da (2 * 53000, SDS-PAGE); 109500 Da (gel filtration)
pH optimum: pI: 5.10; 6.5-7.3 (broad pH optimum); 7.2 (assay at)
Temperature optimum: 37 °C (assay at)
Stability: dCTP and MgCl2 stabilize; dithiothreitol, 2 mM, stabilizes; glycerol, 15%, stabilizes
Storage: -50°C, 0.05 mM dCTP, 1 mM MgCl2 or 2 mM dithiothreitol, 18 h, 40% activity lost

McIntosh, E.M.; Haynes, R.H. Isolation of a Saccharomyces cerevisiae mutant strain deficient in deoxycytidylate deaminase activity and partial characterization of the enzyme (1984), J. Bacteriol., 158, 644-649.
Organisms: no activity in Escherichia coli, no activity in Salmonella typhimurium, Saccharomyces cerevisiae
Natural substrates and products: dCMP + H2O -> dUMP + NH3 (deoxycytidine nucleotides are shunted into dTMP biosynthetic pathway via reaction catalyzed by dCMP deaminase) [Saccharomyces cerevisiae]
Substrates and products: 5-bromo-dCMP + H2O -> 5-bromo-dUMP + NH3 (very poor substrate) [Saccharomyces cerevisiae]; 5-chloro-dCMP + H2O -> 5-chloro-dUMP + NH3 (very poor substrate) [Saccharomyces cerevisiae]; 5-fluoro-dCMP + H2O -> 5-fluoro-dUMP + NH3 (very poor substrate) [Saccharomyces cerevisiae]; 5-iodo-dCMP + H2O -> 5-iodo-dUMP + NH3 (very poor substrate) [Saccharomyces cerevisiae]; 5-methyl-dCMP + H2O -> 5-methyl-dUMP + NH3 (5-methyl-dCMP: very poor substrate) [Saccharomyces cerevisiae]; dCMP + H2O -> dUMP + NH3 (highly specific for dCMP) [Saccharomyces cerevisiae]; substrate specificity [Saccharomyces cerevisiae]; halogenated deoxycytidylates: very poor substrates [Saccharomyces cerevisiae]
Metals and ions: Mg2+ (required for activation by dCTP, Mg2+ in the absence of dCTP: no effect) [Saccharomyces cerevisiae]
Activators (+): dCTP (severalfold activation, activation requires presence of Mg2+) [Saccharomyces cerevisiae]
KM: preliminary kinetic studies and kinetic data [Saccharomyces cerevisiae]; 1 mM for dCMP [Saccharomyces cerevisiae]
pH optimum: 7.5-9.5 (broad pH optimum) [Saccharomyces cerevisiae]; 8.2 (assay at) [Saccharomyces cerevisiae]
Storage: -70°C [Saccharomyces cerevisiae]
Purification: partial, strain ACM-13 [Saccharomyces cerevisiae]

Mastrantonio, S.; Nucci, R.; Vaccaro, C.; Rossi, M.; Whitehead, E.P. Analysis of competition for substrate sites in an allosteric enzyme with co-operative kinetics. Effects of dAMP and dUMP on donkey spleen deoxycytidylate aminohydrolase (1983), Eur. J. Biochem., 137, 421-427.
Organisms: Equus asinus
Protein: donkey
Reaction and mechanism: dCMP + H2O = dUMP + NH3 (mechanism); dCMP + H2O = dUMP + NH3 (regulation, allosteric end-product regulation); dCMP + H2O = dUMP + NH3 (highly regulated allosteric enzyme)
Natural substrates and products: dCMP + H2O -> dUMP + NH3
Activators (+): dAMP (at low substrate, dCMP, concentration: activation at higher concentration of either: inhibition); dCTP (allosteric activator); dCTP (allosteric activator, increases substrate affinity)
Inhibitors (-): dAMP (at low substrate, dCMP, concentration: activation at higher concentration of either: competitive inhibition; competitive inhibitor, activates enzyme at low substrate concentration mimicing the cooperative effect of the substrate); dTTP (allosteric inhibitor); dUMP (competitive inhibition, kinetics and mechanism of inhibition)
KM: kinetic studies, steady-state kinetics, allosteric kinetics; 0.024 mM for dCMP (in the presence of dCTP); 0.037 mM for dCMP (in the presence of dCTP)
Source tissue: spleen
Subunits: hexamer (6 identical subunits)
Molecular weight: 120000 Da

Raia, C.A.; Nucci, R.; Vaccaro, C.; Sepe, S.; Rella, R. Reversal of the effect of the allosteric ligands of dCMP-aminohydrolase and stabilization of the enzyme in the T form (1982), J. Mol. Biol., 157, 557-570.
Organisms: Equus asinus
Protein: donkey; three conformational isomers of dCMPase, the conformation of the enzyme with no ligands, the activated form, R form: dCTP-Mg complex and the inhibited form, T form: dTTP-Mg complex
Reaction and mechanism: dCMP + H2O = dUMP + NH3 (highly regulated allosteric enzyme)
Natural substrates and products: dCMP + H2O -> dUMP + NH3 (catalyzed reaction is at a branching point of the pathway leading to dCTP and dTTP, immediate pyrimidine deoxynucleotide precursors in DNA biosynthesis)
Substrates and products: 5-bromo-dCMP + H2O -> 5-bromo-dUMP + NH3; 5-fluoro-dCMP + H2O -> 5-fluoro-dUMP + NH3; 5-Hg-dCMP + H2O -> 5-Hg-dUMP + NH3 (deamination activated by dTTP and inhibited by dCTP); 5-Hg-dCMP + H2O -> 5-Hg-dUMP + NH3 (5-mercury derivative of dCMP only in the presence of an excess of mercaptoethanol); 5-hydroxymethyl-dCMP + H2O -> 5-hydroxymethyl-dUMP + NH3; 5-iodo-dCMP + H2O -> 5-iodo-dUMP + NH3; 5-methyl-dCMP + H2O -> 5-methyl-dUMP + NH3; ara-CMP + H2O -> ara-UMP + NH3 (arabinosyl-CMP); ara-CMP + H2O -> ara-UMP + NH3 (at a very low rate); ara-CMP + H2O -> ara-UMP + NH3 (effective substrate in presence of dCTP); CMP + H2O -> UMP + NH3 (poor substrate); CMP + H2O -> UMP + NH3 (at a low rare, strongly activated by dCTP); dCMP + H2O -> dUMP + NH3 (not a substrate of the T form, dTTP-induced form of the enzyme); dCMP-Hg-S-CH2-CH2-OH + H2O -> dUMP-Hg-S-CH2-CH2-OH + NH3 (better substrate of T form: in the presence of dTTP)
Activators (+): ammonium sulfate (substrate dCMP-Hg-S-CH2-CH2-OH, 0.2 M ammonium sulfate: activation, reversed by cCTP); dCTP (allosteric activator); dCTP (allosteric activator, 12fold, for aminohydrolysis of dCMP, inhibitor, 50% inhibition, for substrate: 5-Hg-dCMP in the presence of mercaptoethanol, dCMP-Hg-S-CH2-CH2-OH); dTTP (allosteric inhibitor, 100% inhibition, for substrate dCMP, becomes activator, 2.5fold, for mercury substrate: 5-Hg-dCMP in the presence of mercaptoethanol, dCMP-Hg-S-CH2-CH2-OH, at relatively high, 1 to 2 mM, dCMP-Hg-S-CH2-CH2-OH concentration); Glutaraldehyde (substrate dCMP: rapid inhibition, protection by dGMP, or dTTP or both is slight, substrate dCMP-Hg-S-CH2-CH2-OH: 3fold activation); glycerol (substrate dCMP: activation, substrate dCMP-Hg-S-CH2-CH2-OH, 20% glycerol: inhibition)
Inhibitors (-): 5-Hg-dCMP (irreversible competitive inhibitor, in the absence of mercaptoethanol); dAMP (competitive inhibitor, activates enzyme at low substrate concentration mimicing the cooperative effect of the substrate); dCTP (allosteric activator, 12fold, for aminohydrolysis of dCMP, inhibitor, 50% inhibition, for substrate: 5-Hg-dCMP in the presence of mercaptoethanol, dCMP-Hg-S-CH2-CH2-OH); dGMP (competitive inhibitor); dTTP (allosteric inhibitor; allosteric inhibitor, 100% inhibition, for substrate dCMP, becomes activator, 2.5fold, for mercury substrate: 5-Hg-dCMP in the presence of mercaptoethanol, dCMP-Hg-S-CH2-CH2-OH); dUMP (competitive inhibitor); Glutaraldehyde (25% glutaraldehyde: rapid inhibition; substrate dCMP: rapid inhibition, protection by dGMP, or dTTP or both is slight, substrate dCMP-Hg-S-CH2-CH2-OH: 3fold activation); glycerol (substrate dCMP: activation, substrate dCMP-Hg-S-CH2-CH2-OH, 20% glycerol: inhibition, removed by dTTP)
KM: kinetic properties and parameters; kinetic experiments; 0.26 mM for dCMP-Hg-S-CH2-CH2-OH
Specific activity: 23 µmol/min/mg (substrate: dCMP-Hg-S-CH2-CH2-OH); 820 µmol/min/mg (substrate: dCMP)
Source tissue: spleen
Subunits: hexamer (6 identical subunits)
Molecular weight: 120000 Da
pH optimum: 8 (assay at, substrate: dCMP-Hg-S-CH2-CH2-OH)
Temperature optimum: 38 °C (assay at)
Stability: dCTP or glycerol stabilize

Maley, G.F. Deoxycytidylate deaminase from T2-infected Escherichia coli (1978), Methods Enzymol., 51, 412-418.
Organisms: Escherichia phage T2, no activity in Escherichia coli
Protein: T2-phage infected Escherichia coli [Escherichia phage T2]; enzyme not detectable in Escherichia coli until after infection with T-even bacteriophage [no activity in Escherichia coli]
Reaction and mechanism: dCMP + H2O = dUMP + NH3 (regulation, allosteric end-product regulation) [Escherichia phage T2]
Natural substrates and products: dCMP + H2O -> dUMP + NH3 (true substrate probably dCMP-Mg complex) [Escherichia phage T2]; dCMP + H2O -> dUMP + NH3 (pathway for synthesis of dUMP, nucleotide required for synthesis of dTMP) [Escherichia phage T2]
Substrates and products: 5-bromo-dCMP + H2O -> 5-bromo-dUMP + NH3 [Escherichia phage T2]; 5-chloro-dCMP + H2O -> 5-chloro-dUMP + NH3 [Escherichia phage T2]; 5-fluoro-dCMP + H2O -> 5-fluoro-dUMP + NH3 [Escherichia phage T2]; 5-hydroxymethyl-dCMP + H2O -> 5-hydroxymethyl-dUMP + NH3 (very poor substrate) [Escherichia phage T2]; 5-iodo-dCMP + H2O -> 5-iodo-dUMP + NH3 (very poor substrate) [Escherichia phage T2]; 5-methyl-dCMP + H2O -> 5-methyl-dUMP + NH3 [Escherichia phage T2]; CMP + H2O -> UMP + NH3 [Escherichia phage T2]; substrate specificity [Escherichia phage T2]; catalyzes deamination of halogenated derivatives of dCMP, but appears to be restricted in its ability to deaminate substrates with a large group in the 5-position [Escherichia phage T2]
Metals and ions: Ca2+ (reaction completely dependent on divalent cations, most effective Mg2+, Mn2+ and Ca2+ less effective than Mg2+) [Escherichia phage T2]; divalent cations (reaction completely dependent on divalent cations) [Escherichia phage T2]; Mg2+ (reaction completely dependent on divalent cations, most effective Mg2+, Mn2+ and Ca2+ less effective than Mg2+) [Escherichia phage T2]; Mn2+ (reaction completely dependent on divalent cations, most effective Mg2+, Mn2+ and Ca2+ less effective than Mg2+) [Escherichia phage T2]
Activators (+): 5-hydroxymethyl-dCTP [Escherichia phage T2]; dCTP (positive allosteric effector) [Escherichia phage T2]
Inhibitors (-): dTTP (allosteric inhibitor) [Escherichia phage T2]
KM: kinetic properties and parameters [Escherichia phage T2]; 0.1 mM for dCMP (pH 8.3, in the presence of dCTP or 5-hydroxymethyl-dCTP. Decreasing the pH to 6.0 lowers the apparent Km) [Escherichia phage T2]; 0.1 mM for 5-methyl-dCMP (pH 8.3, in the presence of dCTP or 5-hydroxymethyl-dCTP. Decreasing the pH to 6.0 lowers the apparent Km) [Escherichia phage T2]; 10 mM for CMP (pH 8.3, in the presence of dCTP or 5-hydroxymethyl-dCTP. Decreasing the pH to 6.0 lowers the apparent Km) [Escherichia phage T2]
Specific activity: 430 µmol/min/mg [Escherichia phage T2]
Subunits: hexamer (6 identical subunits) [Escherichia phage T2]
Molecular weight: 124000 Da (PAGE and sedimentation equilibrium) [Escherichia phage T2]
pH optimum: 5.3 (in the absence of dCTP) [Escherichia phage T2]; 8 (assay at) [Escherichia phage T2]; 8.3 (in the presence of dCTP or 5-hydroxymethyl-dCTP) [Escherichia phage T2]
Thermal stability: dCTP, and to a lesser extent dTTP, stabilizes against heat inactivation [Escherichia phage T2]
Stability: 2-mercaptoethanol stabilizes [Escherichia phage T2]; dCTP, or to a lesser extent dTTP, stabilize against heat inactivation, protein denaturants and proteolytic enzymes [Escherichia phage T2]; thiols stabilize [Escherichia phage T2]
Storage: 0-4°C, neutral pH, 0.1 M 2-mercaptoethanol, stable for several months [Escherichia phage T2]
Purification: T2-phage infected Escherichia coli [Escherichia phage T2]

Mollgaard, H.; Neuhard, J. Deoxycytidylate deaminase from Bacillus subtilis. Purification, characterization, and physiological function (1978), J. Biol. Chem., 253, 3536-3542.
Organisms: Bacillus subtilis, Bacillus subtilis ED40, Bacillusphage phiE, bacteriophage SP8, no activity in Escherichia coli, no activity in Salmonella typhimurium
Protein: host Bacillus subtilis [Bacillusphage phiE, bacteriophage SP8]; wild type Escherichia coli contains no dCMP deaminase [no activity in Escherichia coli]; do not contain dCMP deaminase [no activity in Salmonella typhimurium]
Reaction and mechanism: dCMP + H2O = dUMP + NH3 (regulation, allosteric end-product regulation) [Bacillus subtilis]; dCMP + H2O = dUMP + NH3 (highly regulated allosteric enzyme) [Bacillus subtilis]
Natural substrates and products: dCMP + H2O -> dUMP + NH3 (importance in the generation of dUMP, precursor for synthesis of thymidine nucleotides) [Bacillus subtilis, Bacillus subtilis ED40]
Substrates and products: CMP + H2O -> UMP + NH3 (slight activity, about 5% compared with dCMP) [Bacillus subtilis, Bacillus subtilis ED40]; dCMP + H2O -> dUMP + NH3 [Bacillus subtilis, Bacillusphage phiE, bacteriophage SP8, Bacillus subtilis ED40]; substrate specificity [Bacillus subtilis, Bacillus subtilis ED40]; no activity with dCDP, dCTP, CDP, CTP [Bacillus subtilis, Bacillus subtilis ED40]
Metals and ions: Ca2+ (no activation) [Bacillus subtilis]; Co2+ (metal ion required, highest activity with Zn2+, about 20% activity with Co2+, Mn2+, and Ni2+) [Bacillus subtilis]; metal ion (required, in the absence of metal ions: 40% activity, Zn2+ highest activity, around 20% activity with Co2+, Mn2+, and Ni2+, no activity in the presence of Mg2+, Ca2+ and Fe2+) [Bacillus subtilis]; Mg2+ (no activation) [Bacillus subtilis]; Mg2+ (enzyme requires dCTP, Zn2+, and 2-mercaptoethanol, Mg2+ cannot substitute for Zn2+) [Bacillus subtilis]; Mn2+ (metal ion required, highest activity with Zn2+, about 20% activity with Co2+, Mn2+, and Ni2+) [Bacillus subtilis]; metal ions not required [Bacillusphage phiE, bacteriophage SP8]; metal ion required, in the absence of metal ions: 40% activity, Zn2+ highest activity, around 20% activity with Co2+, Mn2+, and Ni2+, no activity in the presence of Mg2+, Ca2+ and Fe2+ [Bacillus subtilis]; Ni2+ (metal ion required, highest activity with Zn2+, about 20% activity with Co2+, Mn2+, and Ni2+) [Bacillus subtilis]; Zn2+ (required, enzyme requires dCTP, Zn2+, and 2-mercaptoethanol, Mg2+ cannot substitute for Zn2+) [Bacillus subtilis]
Activators (+): 2-mercaptoethanol (enzyme requires dCTP, Zn2+, and 2-mercaptoethanol) [Bacillus subtilis]; CTP (no activation) [Bacillus subtilis]; dCDP (100% activation) [Bacillus subtilis]; dCTP (dCTP not required and not activared by dCTP) [Bacillusphage phiE, bacteriophage SP8]; dCTP (required, enzyme requires dCTP, Zn2+, and 2-mercaptoethanol) [Bacillus subtilis]; dTTP (no activation) [Bacillus subtilis]; dUTP (89% activation) [Bacillus subtilis]; no activation by ATP, UTP, CTP and dTTP [Bacillus subtilis]
Inhibitors (-): dTTP (no inhibition by dTTP) [bacteriophage SP8]; EDTA (completely) [Bacillus subtilis]
KM: 0.14 mM for dCMP [Bacillus subtilis]
Specific activity: 6.36 µmol/min/mg [Bacillus subtilis]
Molecular weight: 170000 Da (gel filtration and sucrose density gradient centrifugation) [Bacillus subtilis]
pH optimum: 7.8 (pH optimum around) [Bacillus subtilis]
pH range: 7-8.5 (50% maximal activity at pH 7.0 and 8.5) [Bacillus subtilis]
Temperature optimum: 37 °C (assay at) [Bacillus subtilis]
Thermal stability: half-life: 30 min, Zn2+, thiols, 2-mercaptoethanol, and dCTP protect against inactivation [Bacillus subtilis]; 50 °C (thiol, 2-mercaptoethanol, dCTP and Zn2+ protect the enzyme against heat inactivation at 50°C) [Bacillus subtilis]
Stability: 2-mercaptoethanol stabilizes [Bacillus subtilis]; thiols stabilize [Bacillus subtilis]; thiols, such as 2-mercaptoethanol or dithiothreitol, stabilize, in the absence of thiols the enzyme is highly unstable [Bacillus subtilis]; Zn2+ or dCTP stabilize, protect against inactivation [Bacillus subtilis]
Storage: -70°C, pH 7.8, 2 mM 2-mercaptoethanol [Bacillus subtilis]; 0°C, 2-mercaptoethanol, stable for more than 6 h [Bacillus subtilis]; 0°C, half-life: 30 min [Bacillus subtilis]
Purification: partial [Bacillus subtilis]

Dosseva.I.M.; Tomov, T.H. Stabilizing effect of ethyleneglycol on deoxycytidylate deaminase in relation to thermal and ultraviolet inactivation (1975), Dokl. Bolg. Akad. Nauk, 28, 241-244.
Organisms: Mus musculus
Protein: Ehrlich's ascites tumor cells and various gastrointestinal tumors
Reaction and mechanism: dCMP + H2O = dUMP + NH3 (highly regulated allosteric enzyme)
Natural substrates and products: dCMP + H2O -> dUMP + NH3 (one of the regulatory enzymes of DNA biosynthesis)
Substrates and products: dCMP + H2O -> dUMP + NH3
Thermal stability: ethyleneglycol stabilizes against thermal and UV inactivation; 43 °C (in the presence of ethyleneglycol: 100% stable); 50 °C (ethyleneglycol stabilizes against thermal inactivation, when temperature increases to 50°C, leads to certain increase in specific activity)
Stability: 2-mercaptoethanol stabilizes; dCTP or glycerol stabilize; ethyleneglycol, 20%, stabilizes against thermal and UV inactivation and denaturation factors with different mechanism of action; glycerol stabilizes; some free nucleotides, most effective dCTP, stabilize
Purification: partial, Ehrlich's ascites tumor cells

Rolton, H.A.; Keir, H.M. Deoxycytidylate deaminase. Evidence for a new enzyme in cells infected by the virus of Herpes simplex (1974), Biochem. J., 143, 403-409.
Organisms: Cricetinae, Herpes simplex virus
Protein: BHK-21/C13 cells, baby-hamster, enzyme from non-infected cells and cells infected by Herpes simplex [Cricetinae]; induced by; host baby-hamster, BHK-21/C13 cells [Herpes simplex virus]
Natural substrates and products: dCMP + H2O -> dUMP + NH3 (enzyme involved in main pathway leading to synthesis of dTTP, role in provision of precursors for DNA synthesis) [Herpes simplex virus, Cricetinae]
Substrates and products: dCMP + H2O -> dUMP + NH3 (the dCMP concentration at half-maximum velocity is lower by enzyme from Herpes simplex virus infected BHK-21/C13 cells from baby-hamster than by enzyme from non-infected cells) [Herpes simplex virus, Cricetinae]
Metals and ions: Mg2+ (required for complete activation by dCTP) [Herpes simplex virus, Cricetinae]; Mg2+ (required for activation by dCTP and for inhibition by dTTP) [Herpes simplex virus, Cricetinae]
Activators (+): dCTP (enzyme from Herpes simplex virus infected BHK-21/C13 cells from baby-hamster: maximum activation is achieved by lower concentration of dCTP than of enzyme from non-infected cells) [Herpes simplex virus, Cricetinae]; Herpes antiserum (activation of host-cell enzyme) [Cricetinae]; no activation by KCl up to 0.3 M [Herpes simplex virus, Cricetinae]; pre-immune serum (activation of host-cell enzyme, twice as effective as Herpes antiserum) [Cricetinae]
Inhibitors (-): dTTP (enzyme from Herpes simplex virus infected BHK-21/C13 cells from baby-hamster is more resistant to inhibition by dTTP than enzyme from non-infected cells) [Cricetinae, Herpes simplex virus]; Herpes antiserum (inhibition of Herpes infected-cell enzyme) [Herpes simplex virus]; no inhibition by KCl up to 0.3 M [Cricetinae, Herpes simplex virus]; pre-immune serum (inhibition of Herpes infected-cell enzyme) [Herpes simplex virus]
KM: 0.32 mM for dCMP (in the presence of dCTP and presence of 2 mM Mg2+) [Herpes simplex virus, Cricetinae]; 0.91 mM for dCMP (in the presence of dCTP and absence of 2 mM Mg2+) [Herpes simplex virus, Cricetinae]
Source tissue: BHK-21 cell (baby-hamster kidney) [Cricetinae]; kidney (BHK-21/C13 cells, baby-hamster kidney cells) [Cricetinae]
pH optimum: enzyme from host-cell and Herpes virus-induced enzyme have a similar pH-optimum [Herpes simplex virus, Cricetinae]
Temperature optimum: 37 °C (assay at) [Herpes simplex virus, Cricetinae]
Thermal stability: enzyme very sensitive to preliminary heating, dCTP, 0.125 mM, and Mg2+, 2 mM, stabilizes against heat inactivation. Host-cell enzyme is more sensitive to heating than Herpes virus infected enzyme [Herpes simplex virus, Cricetinae]; 37 °C (enzyme from Herpes simplex virus infected BHK-21/C13 cells from baby-hamster is more resistant to heating at 37°C than enzyme from non-infected cells. In the presence of 0.125 mM dCTP and 2 mM Mg2+, 100% stable, 20 min at 37°C) [Herpes simplex virus, Cricetinae]
Stability: dCTP and Mg2+ stabilize [Cricetinae]; enzyme very sensitive to preliminary heating, dCTP, 0.125 mM, and Mg2+, 2 mM, stabilize against heat inactivation [Herpes simplex virus, Cricetinae]
Purification: BHK-21/C13 cells , enzyme from non-infected cells and cells infected by Herpes simplex [Cricetinae]; host baby-hamster, BHK-21/C13 cells [Herpes simplex virus]

Rolton, H.A.; Keir, H.M. Deoxycytidylate deaminase. Properties of the enzyme from cultured kidney cells of baby hamster (1974), Biochem. J., 141, 211-217.
Organisms: Cricetinae
Protein: BHK-21/C13 cells, baby-hamster
Reaction and mechanism: dCMP + H2O = dUMP + NH3 (regulation, allosteric end-product regulation); dCMP + H2O = dUMP + NH3 (highly regulated allosteric enzyme)
Natural substrates and products: dCMP + H2O -> dUMP + NH3 (enzyme involved in main pathway leading to synthesis of dTTP, role in provision of precursors for DNA synthesis)
Substrates and products: 5-hydroxymethyl-dCMP + H2O -> 5-hydroxymethyl-dUMP + NH3; 5-methyl-dCMP + H2O -> 5-methyl-dUMP + NH3; dCMP + H2O -> dUMP + NH3
Cofactors: no coenzyme required
Metals and ions: Mg2+ (required for complete activation by dCTP); Mg2+ (dCTP activation and dTTP inhibition requires presence of Mg2+ or Mn2+); Mg2+ (required for activation by dCTP and for inhibition by dTTP); Mg2+ (required for activation by dCTP, Mg2+ in the absence of dCTP: no effect); Mn2+ (dCTP activation and dTTP inhibition requires presence of Mg2+ or Mn2+); metal ions not required; bound bivalent metal cations probably present
Activators (+): dCTP (positive allosteric effector); dCTP (maximum activation at 0.04 mM, dCTP activation requires presence of Mg2+ or Mn2+)
Inhibitors (-): dTTP (allosteric inhibitor; maximum inhibition at 0.015 mM, inhibition requires presence of Mg2+ or Mn2+); EDTA (1 mM: 90% inhibition, restored to maximum by 1-5 mM Mg2+ or Mn2+)
KM: 0.91 mM for dCMP
Specific activity: 0.37 µmol/min/mg
Source tissue: BHK-21 cell (baby-hamster kidney); kidney (BHK-21/C13 cells, baby-hamster kidney cells)
Molecular weight: 115000 Da (BHK-21/C13 cells, sucrose density gradient centrifugation); 130000 Da (BHK-21/C13 cells, gel filtration)
pH optimum: 8.4 (BHK-21/C13 cells)
pH range: 7-9 (pH 7.0: 60%, pH 8.2: 98% and pH 9.0 96% of maximum activity)
Temperature optimum: 37 °C (assay at)
Thermal stability: enzyme very heat-labile, stabilized against heat inactivation by dCTP, 0.125 mM and ethyleneglycol, 20% v/v; 50 °C (enzyme very heat-labile, stabilized against heat inactivation by dCTP, 0.125 mM and Mg2+, or by increasing protein concentration)
Stability: dCTP and Mg2+ stabilize; dCTP, 0.125 mM, or ethyleneglycol, 20% v/v, stabilize; enzyme very heat-labile, stabilized against heat inactivation by dCTP, 0.125 mM and ethyleneglycol, 20% v/v
Storage: -70°C; -70°C, 20% v/v ethyleneglycol, stable for 2 months
Purification: partial, BHK-21/C13 cells, baby-hamster